A compound

Properties
- Formula: C46H65NO12
- Exact mass: 823.4507
- Mol weight: 824.01
- Sequence: 0 Mak  1 Mak  2 Mtk  3 Mtd  4 Mad  5 Mad  6 Mak  7 Mak  8 Mtn 9 Ser  10 Mad  11 Mak  12 Mtd  13 Mtd  14 Mad  15 Mad  16 Man
- Type: PKNRP
- Organism: Polyangium cellulosum
- Gene: 0-3 chiB [UP:Q2N3T1]; 4-8 chiC [UP:Q2N3T0]; 9-10 chiD [UP:Q2N3S9]; 11-13 chiE [UP:Q2N3S8]; 14-16 chiF [UP:Q2N3S7]

Name of this compound: Chivosazole E
KEGG compound C15732

Cross-references
- PubChem: 47205058
- ChEBI: 80061
- J-GLOBAL: J873.540I
